IL24 (Homo sapiens): relations recorded in Comparative Toxicogenomics Database
Pathway Commons computed the links between genes from records about chemicals. Many just mean that two genes share a chemical or a treatment in the cited papers.

IL24 changes the state of CDH1 [PMID 17024233]; CTNNB1 [PMID 17024233]; MAPK1 [PMID 15580305]; MAPK3 [PMID 15580305]; MAPK7 [PMID 15580305]; MAPK8 [PMID 15580305]; MAPK9 [PMID 15580305].
IL24 controls expression of BCL2L1 [PMID 12883035]; CASP3 [PMID 12883035, 15713900]; CASP9 [PMID 15713900]; CDH1 [PMID 17024233]; CXCL8; MMP1; PARP1 [PMID 12883035].
IL24 has its expression controlled by AHR [PMID 25445724, 28351761]; EGF [PMID 24758408]; ESR2 [PMID 14699072, 20404318]; SULF1 [PMID 29673857]; TGFB1 [PMID 30165855]; TNF [PMID 18560533].
IL24 has its state changed by ABCC2 [PMID 29681089, 29703138]; AGTR1 [PMID 26599707, 29703138]; APP [PMID 29703138, 33971107]; AQP7 [PMID 11972053, 32406909]; AQP9 [PMID 11972053, 19341753, 32406909]; AS3MT [PMID 28537708, 32406909]; BICD1 [PMID 29703138, 31846791]; CAT [PMID 29703138, 30477822]; CDH13 [PMID 29703138, 30476760]; CTSL [PMID 23968587, 32406909]; CYP1A1 [PMID 29627601, 29681089, 29703138]; CYP1A2 [PMID 29681089, 29703138]; CYP2B6 [PMID 29681089, 29703138]; CYP2C19 [PMID 29681089, 29703138]; CYP2D6 [PMID 29681089, 29703138]; GEMIN4 [PMID 29703138]; GRB14 [PMID 27281273, 29703138]; GSTO1 [PMID 16930657, 32406909]; GSTP1 [PMID 22228263, 24117884, 29703138, 30477822]; IL1F10 [PMID 29703138, 31846791]; IL1RN [PMID 29703138, 31846791]; IL6 [PMID 25133672, 26911440, 29703138]; KCNQ1 [PMID 27281273, 29703138]; MIR149 [PMID 29703138, 34331613]; NAT2 [PMID 29681089, 29703138].
IL24 has its state changed by PNP [PMID 12928150, 19248796, 32406909]; PRKAA2 [PMID 29703138, 29753072]; PSEN1 [PMID 29703138, 33971107]; PTPRD [PMID 27281273, 29703138]; SLCO1B1 [PMID 16479312, 29681089, 29703138, 32406909]; SLCO1B3 [PMID 29681089, 29703138]; SOD2 [PMID 29703138, 30477822]; TAB2 [PMID 29703138]; TRPV1 [PMID 26599707, 29703138]; UBE2E2 [PMID 27281273, 29703138]; VPS26A [PMID 27281273, 29703138]; XPC [PMID 26655675, 29703138].
IL24 is affected by 1,1,1-Trichloro-2-(o-chlorophenyl)-2-(p-chlorophenyl)ethane [PMID 18204070]; 1-phenyl-1-cyclopentanecarboxylic acid 2-[2-(diethylamino)ethoxy]ethyl ester [PMID 32816093]; 17beta-estradiol [PMID 14699072, 16298037, 17121429, 17404688, 19619570, 20404318 and 3 more]; 2,3,7,8-tetrachlorodibenzodioxine [PMID 19619570, 25445724, 28351761, 34520756, 34995713]; 2-(2-amino-3-methoxyphenyl)chromen-4-one [PMID 25168428]; 3,3',4,4',5-pentachlorobiphenyl [PMID 28351761]; 3,3',5-triiodo-L-thyronine [PMID 32816093]; 4-aminosalicylic acid [PMID 32816093]; 5-aza-2'-deoxycytidine [PMID 17145863, 17785578]; 9-cis-retinoic acid [PMID 15982314]; Arsenic [PMID 27838757]; Arsenic Trioxide [PMID 14678967]; Didecyldimethylammonium [PMID 32763356]; Doxylamine succinate [PMID 32816093]; Iproniazid [PMID 32816093]; Lactic Acid [PMID 30851411]; N(alpha)-methyl-L-tryptophan [PMID 31054353]; N-acetyl-L-cysteine [PMID 14678967]; Phenoxybenzamine [PMID 32816093]; Phosphorus [PMID 17715259]; Primycin [PMID 28916286]; Resveratrol [PMID 23224687, 23557933]; S-(1,2-dichlorovinyl)-L-cysteine [PMID 35811015]; Tiron [PMID 14678967]; Trihexyphenidyl [PMID 32816093].
IL24 is affected by U0126 [PMID 25168428]; Zinc deficiency [PMID 18316168]; acetylsalicylic acid [PMID 32816093]; acyclovir [PMID 32816093]; alatrofloxacin [PMID 32816093]; albuterol [PMID 32816093]; all-trans-4-oxoretinoic acid [PMID 15982314]; all-trans-retinoic acid [PMID 15982314]; alpidem [PMID 32816093]; amikacin [PMID 32816093]; aripiprazole [PMID 31476115]; arsenite(3-) [PMID 32406909]; benzatropine [PMID 32816093]; benzo[a]pyrene [PMID 27901495, 28351761, 35870112]; beta-naphthoflavone [PMID 32151702]; biperiden [PMID 32816093]; bis(2-chloroethyl) sulfide [PMID 25102026]; bongkrekic acid [PMID 14678967]; butan-1-ol [PMID 29432896]; butanal [PMID 26079696]; cadmium dichloride [PMID 18560533]; calcitriol [PMID 26485663]; cannabidiol [PMID 33244087]; clavulanic acid [PMID 32816093]; crocidolite asbestos [PMID 18687144, 24160326, 25351596].
IL24 is affected by crotonaldehyde [PMID 20471460]; cyclosporin A [PMID 14678967]; diallyl trisulfide [PMID 34995734]; diclofenac [PMID 32816093]; didanosine [PMID 32816093]; dihydroergotamine [PMID 32816093]; dimethylarsinic acid [PMID 17720352]; dimethylarsinous acid [PMID 23876855]; diphenhydramine [PMID 32816093]; doxorubicin [PMID 29803840]; esmolol [PMID 32816093]; ethanol [PMID 29432896]; etodolac [PMID 32816093]; flutamide [PMID 32816093]; formaldehyde [PMID 28937961]; fulvestrant [PMID 16298037]; gold molecular entity [PMID 34973136]; hydroxyzine [PMID 32816093]; isobutanol [PMID 29432896]; isoniazide [PMID 32816093]; isoprenaline [PMID 32816093]; isotretinoin [PMID 15982314]; ketoconazole [PMID 32816093]; ketorolac tromethamine [PMID 32816093]; levofloxacin [PMID 32816093].
IL24 is affected by lipopolysaccharide [PMID 35811015]; lucanthone [PMID 21148553]; lumiracoxib [PMID 32816093]; malathion [PMID 37047231]; mebendazole [PMID 32816093]; medroxyprogesterone acetate [PMID 20843944]; methylisothiazolinone [PMID 31629900]; methylparaben [PMID 17121429]; metronidazole [PMID 32816093]; minoxidil [PMID 32816093]; nefazodone [PMID 32816093]; nevirapine [PMID 32816093]; nickel atom [PMID 25583101]; nickel sulfate [PMID 22714537]; nimesulide [PMID 32816093]; nomifensine [PMID 32816093]; oxybutynin [PMID 32816093]; ozone [PMID 16716893, 28623178, 31476115, 31626304]; paliperidone palmitate [PMID 32816093]; paricalcitol [PMID 17715259]; penbutolol [PMID 32816093]; pentanal [PMID 26079696]; perfluorobutyric acid [PMID 36251517]; perfluorooctanoic acid [PMID 36251517]; phentolamine [PMID 32816093].
IL24 is affected by pioglitazone [PMID 32816093]; pirprofen [PMID 32816093]; primaquine [PMID 32816093]; primidone [PMID 32816093]; procyclidine [PMID 32816093]; progesterone [PMID 17404688]; protriptyline [PMID 32816093]; silicon dioxide [PMID 22300531, 25351596, 29673857, 34973136]; sodium dodecyl sulfate [PMID 25168428]; sulindac [PMID 15713900]; sulindac sulfone [PMID 15713900]; tamoxifen [PMID 16298037]; terazosin [PMID 32816093]; titanium dioxide [PMID 27760801, 30012374, 34973136]; tolcapone [PMID 32816093]; trazodone [PMID 32816093]; triprolidine [PMID 32816093]; troglitazone [PMID 19140230, 32816093]; tungsten molecular entity [PMID 28666766]; valproic acid [PMID 23179753, 25979313, 32816093]; zafirlukast [PMID 32816093]; zinc sulfate [PMID 16330358]; zolpidem [PMID 32816093].
IL24 is in a complex with AHR; G3BP1.